Taz1p (UniProt N1NWI7) (part 27 of 35)

Organism: Saccharomyces cerevisiae S288C

Metabolites:
CL(12:0/14:0/18:0/22:1(9Z)); CL(12:0/14:0/18:0/24:0); CL(12:0/14:0/18:0/24:1(11Z)); CL(12:0/14:0/18:0/24:1(9Z)); CL(12:0/14:0/18:0/26:0); CL(12:0/14:0/18:0/26:1(11Z)); CL(12:0/14:0/18:0/26:1(9Z)); CL(12:0/14:0/18:0/28:0); CL(12:0/14:0/18:0/28:1(11Z)); CL(12:0/14:0/18:0/28:1(9Z)); CL(12:0/14:0/18:1(11Z)/18:1(11Z)); CL(12:0/14:0/18:1(11Z)/18:1(9Z)); CL(12:0/14:0/18:1(11Z)/20:0); CL(12:0/14:0/18:1(11Z)/20:1(11Z)); CL(12:0/14:0/18:1(11Z)/20:1(13Z)); CL(12:0/14:0/18:1(11Z)/22:0); CL(12:0/14:0/18:1(11Z)/22:1(11Z)); CL(12:0/14:0/18:1(11Z)/22:1(9Z)); CL(12:0/14:0/18:1(11Z)/24:0); CL(12:0/14:0/18:1(11Z)/24:1(11Z)); CL(12:0/14:0/18:1(11Z)/24:1(9Z)); CL(12:0/14:0/18:1(11Z)/26:0); CL(12:0/14:0/18:1(11Z)/26:1(11Z)); CL(12:0/14:0/18:1(11Z)/26:1(9Z)); CL(12:0/14:0/18:1(11Z)/28:0); CL(12:0/14:0/18:1(11Z)/28:1(11Z)); CL(12:0/14:0/18:1(11Z)/28:1(9Z)); CL(12:0/14:0/18:1(9Z)/18:1(11Z)); CL(12:0/14:0/18:1(9Z)/18:1(9Z)); CL(12:0/14:0/18:1(9Z)/20:0); CL(12:0/14:0/18:1(9Z)/20:1(11Z)); CL(12:0/14:0/18:1(9Z)/20:1(13Z)); CL(12:0/14:0/18:1(9Z)/22:0); CL(12:0/14:0/18:1(9Z)/22:1(11Z)); CL(12:0/14:0/18:1(9Z)/22:1(9Z)); CL(12:0/14:0/18:1(9Z)/24:0); CL(12:0/14:0/18:1(9Z)/24:1(11Z)); CL(12:0/14:0/18:1(9Z)/24:1(9Z)); CL(12:0/14:0/18:1(9Z)/26:0); CL(12:0/14:0/18:1(9Z)/26:1(11Z)); CL(12:0/14:0/18:1(9Z)/26:1(9Z)); CL(12:0/14:0/18:1(9Z)/28:0); CL(12:0/14:0/18:1(9Z)/28:1(11Z)); CL(12:0/14:0/18:1(9Z)/28:1(9Z)); CL(12:0/14:0/20:0/20:0); CL(12:0/14:0/20:0/20:1(11Z)); CL(12:0/14:0/20:0/20:1(13Z)); CL(12:0/14:0/20:0/22:0); CL(12:0/14:0/20:0/22:1(11Z)); CL(12:0/14:0/20:0/22:1(9Z)); CL(12:0/14:0/20:0/24:0); CL(12:0/14:0/20:0/24:1(11Z)); CL(12:0/14:0/20:0/24:1(9Z)); CL(12:0/14:0/20:0/26:0); CL(12:0/14:0/20:0/26:1(11Z)); CL(12:0/14:0/20:0/26:1(9Z)); CL(12:0/14:0/20:1(11Z)/20:1(11Z)); CL(12:0/14:0/20:1(11Z)/20:1(13Z)); CL(12:0/14:0/20:1(11Z)/22:0); CL(12:0/14:0/20:1(11Z)/22:1(11Z)); CL(12:0/14:0/20:1(11Z)/22:1(9Z)); CL(12:0/14:0/20:1(11Z)/24:0); CL(12:0/14:0/20:1(11Z)/24:1(11Z)); CL(12:0/14:0/20:1(11Z)/24:1(9Z)); CL(12:0/14:0/20:1(11Z)/26:0); CL(12:0/14:0/20:1(11Z)/26:1(11Z)); CL(12:0/14:0/20:1(11Z)/26:1(9Z)); CL(12:0/14:0/20:1(13Z)/20:1(11Z)); CL(12:0/14:0/20:1(13Z)/20:1(13Z)); CL(12:0/14:0/20:1(13Z)/22:0); CL(12:0/14:0/20:1(13Z)/22:1(11Z)); CL(12:0/14:0/20:1(13Z)/22:1(9Z)); CL(12:0/14:0/20:1(13Z)/24:0); CL(12:0/14:0/20:1(13Z)/24:1(11Z)); CL(12:0/14:0/20:1(13Z)/24:1(9Z)); CL(12:0/14:0/20:1(13Z)/26:0); CL(12:0/14:0/20:1(13Z)/26:1(11Z)); CL(12:0/14:0/20:1(13Z)/26:1(9Z)); CL(12:0/14:0/22:0/22:0); CL(12:0/14:0/22:0/22:1(11Z)); CL(12:0/14:0/22:0/22:1(9Z)); CL(12:0/14:0/22:0/24:0); CL(12:0/14:0/22:0/24:1(11Z)); CL(12:0/14:0/22:0/24:1(9Z)); CL(12:0/14:0/22:1(11Z)/22:1(11Z)); CL(12:0/14:0/22:1(11Z)/22:1(9Z)); CL(12:0/14:0/22:1(11Z)/24:0); CL(12:0/14:0/22:1(11Z)/24:1(11Z)); CL(12:0/14:0/22:1(11Z)/24:1(9Z)); CL(12:0/14:0/22:1(9Z)/22:1(11Z)); CL(12:0/14:0/22:1(9Z)/22:1(9Z)); CL(12:0/14:0/22:1(9Z)/24:0); CL(12:0/14:0/22:1(9Z)/24:1(11Z)); CL(12:0/14:0/22:1(9Z)/24:1(9Z)); CL(12:0/14:0/23:1(11Z)/23:1(11Z)); CL(12:0/14:0/23:1(11Z)/23:1(9Z)); CL(12:0/14:0/23:1(9Z)/23:1(11Z)); CL(12:0/14:0/23:1(9Z)/23:1(9Z)); CL(12:0/14:1(11Z)/14:1(11Z)/20:0); CL(12:0/14:1(11Z)/14:1(11Z)/20:1(11Z)); CL(12:0/14:1(11Z)/14:1(11Z)/20:1(13Z)); CL(12:0/14:1(11Z)/14:1(11Z)/22:0); CL(12:0/14:1(11Z)/14:1(11Z)/22:1(11Z)); CL(12:0/14:1(11Z)/14:1(11Z)/22:1(9Z)); CL(12:0/14:1(11Z)/14:1(11Z)/24:0); CL(12:0/14:1(11Z)/14:1(11Z)/24:1(11Z)); CL(12:0/14:1(11Z)/14:1(11Z)/24:1(9Z)); CL(12:0/14:1(11Z)/14:1(11Z)/26:0); CL(12:0/14:1(11Z)/14:1(11Z)/26:1(11Z)); CL(12:0/14:1(11Z)/14:1(11Z)/26:1(9Z)); CL(12:0/14:1(11Z)/14:1(11Z)/28:0); CL(12:0/14:1(11Z)/14:1(11Z)/28:1(11Z)); CL(12:0/14:1(11Z)/14:1(11Z)/28:1(9Z)); CL(12:0/14:1(11Z)/14:1(11Z)/30:0); CL(12:0/14:1(11Z)/14:1(9Z)/20:0); CL(12:0/14:1(11Z)/14:1(9Z)/20:1(11Z)); CL(12:0/14:1(11Z)/14:1(9Z)/20:1(13Z)); CL(12:0/14:1(11Z)/14:1(9Z)/22:0); CL(12:0/14:1(11Z)/14:1(9Z)/22:1(11Z)); CL(12:0/14:1(11Z)/14:1(9Z)/22:1(9Z)); CL(12:0/14:1(11Z)/14:1(9Z)/24:0); CL(12:0/14:1(11Z)/14:1(9Z)/24:1(11Z)); CL(12:0/14:1(11Z)/14:1(9Z)/24:1(9Z)); CL(12:0/14:1(11Z)/14:1(9Z)/26:0); CL(12:0/14:1(11Z)/14:1(9Z)/26:1(11Z)); CL(12:0/14:1(11Z)/14:1(9Z)/26:1(9Z)); CL(12:0/14:1(11Z)/14:1(9Z)/28:0); CL(12:0/14:1(11Z)/14:1(9Z)/28:1(11Z)); CL(12:0/14:1(11Z)/14:1(9Z)/28:1(9Z)); CL(12:0/14:1(11Z)/14:1(9Z)/30:0); CL(12:0/14:1(11Z)/15:0/23:1(11Z)); CL(12:0/14:1(11Z)/15:0/23:1(9Z)); CL(12:0/14:1(11Z)/15:0/25:0); CL(12:0/14:1(11Z)/15:0/25:1(11Z)); CL(12:0/14:1(11Z)/15:0/25:1(9Z)); CL(12:0/14:1(11Z)/15:0/27:0); CL(12:0/14:1(11Z)/15:0/27:1(11Z)); CL(12:0/14:1(11Z)/15:0/27:1(9Z)); CL(12:0/14:1(11Z)/15:0/29:0); CL(12:0/14:1(11Z)/15:1(11Z)/23:1(11Z)); CL(12:0/14:1(11Z)/15:1(11Z)/23:1(9Z)); CL(12:0/14:1(11Z)/15:1(11Z)/25:0); CL(12:0/14:1(11Z)/15:1(11Z)/25:1(11Z)); CL(12:0/14:1(11Z)/15:1(11Z)/25:1(9Z)); CL(12:0/14:1(11Z)/15:1(11Z)/27:0); CL(12:0/14:1(11Z)/15:1(11Z)/27:1(11Z)); CL(12:0/14:1(11Z)/15:1(11Z)/27:1(9Z)); CL(12:0/14:1(11Z)/15:1(11Z)/29:0); CL(12:0/14:1(11Z)/15:1(9Z)/23:1(11Z)); CL(12:0/14:1(11Z)/15:1(9Z)/23:1(9Z)); CL(12:0/14:1(11Z)/15:1(9Z)/25:0); CL(12:0/14:1(11Z)/15:1(9Z)/25:1(11Z)); CL(12:0/14:1(11Z)/15:1(9Z)/25:1(9Z)); CL(12:0/14:1(11Z)/15:1(9Z)/27:0); CL(12:0/14:1(11Z)/15:1(9Z)/27:1(11Z)); CL(12:0/14:1(11Z)/15:1(9Z)/27:1(9Z)); CL(12:0/14:1(11Z)/15:1(9Z)/29:0); CL(12:0/14:1(11Z)/16:0/18:0); CL(12:0/14:1(11Z)/16:0/18:1(11Z)); CL(12:0/14:1(11Z)/16:0/18:1(9Z)); CL(12:0/14:1(11Z)/16:0/20:0); CL(12:0/14:1(11Z)/16:0/20:1(11Z)); CL(12:0/14:1(11Z)/16:0/20:1(13Z)); CL(12:0/14:1(11Z)/16:0/22:0); CL(12:0/14:1(11Z)/16:0/22:1(11Z)); CL(12:0/14:1(11Z)/16:0/22:1(9Z)); CL(12:0/14:1(11Z)/16:0/24:0); CL(12:0/14:1(11Z)/16:0/24:1(11Z)); CL(12:0/14:1(11Z)/16:0/24:1(9Z)); CL(12:0/14:1(11Z)/16:0/26:0); CL(12:0/14:1(11Z)/16:0/26:1(11Z)); CL(12:0/14:1(11Z)/16:0/26:1(9Z)); CL(12:0/14:1(11Z)/16:0/28:0); CL(12:0/14:1(11Z)/16:0/28:1(11Z)); CL(12:0/14:1(11Z)/16:0/28:1(9Z)); CL(12:0/14:1(11Z)/16:0/30:0); CL(12:0/14:1(11Z)/16:1(11Z)/18:0); CL(12:0/14:1(11Z)/16:1(11Z)/18:1(11Z)); CL(12:0/14:1(11Z)/16:1(11Z)/18:1(9Z)); CL(12:0/14:1(11Z)/16:1(11Z)/20:0); CL(12:0/14:1(11Z)/16:1(11Z)/20:1(11Z)); CL(12:0/14:1(11Z)/16:1(11Z)/20:1(13Z)); CL(12:0/14:1(11Z)/16:1(11Z)/22:0); CL(12:0/14:1(11Z)/16:1(11Z)/22:1(11Z)); CL(12:0/14:1(11Z)/16:1(11Z)/22:1(9Z)); CL(12:0/14:1(11Z)/16:1(11Z)/24:0); CL(12:0/14:1(11Z)/16:1(11Z)/24:1(11Z)); CL(12:0/14:1(11Z)/16:1(11Z)/24:1(9Z)); CL(12:0/14:1(11Z)/16:1(11Z)/26:0); CL(12:0/14:1(11Z)/16:1(11Z)/26:1(11Z)); CL(12:0/14:1(11Z)/16:1(11Z)/26:1(9Z)); CL(12:0/14:1(11Z)/16:1(11Z)/28:0); CL(12:0/14:1(11Z)/16:1(11Z)/28:1(11Z)); CL(12:0/14:1(11Z)/16:1(11Z)/28:1(9Z)); CL(12:0/14:1(11Z)/16:1(11Z)/30:0); CL(12:0/14:1(11Z)/16:1(9Z)/18:0); CL(12:0/14:1(11Z)/16:1(9Z)/18:1(11Z)); CL(12:0/14:1(11Z)/16:1(9Z)/18:1(9Z)); CL(12:0/14:1(11Z)/16:1(9Z)/20:0); CL(12:0/14:1(11Z)/16:1(9Z)/20:1(11Z)); CL(12:0/14:1(11Z)/16:1(9Z)/20:1(13Z)); CL(12:0/14:1(11Z)/16:1(9Z)/22:0); CL(12:0/14:1(11Z)/16:1(9Z)/22:1(11Z)); CL(12:0/14:1(11Z)/16:1(9Z)/22:1(9Z)); CL(12:0/14:1(11Z)/16:1(9Z)/24:0); CL(12:0/14:1(11Z)/16:1(9Z)/24:1(11Z)); CL(12:0/14:1(11Z)/16:1(9Z)/24:1(9Z)); CL(12:0/14:1(11Z)/16:1(9Z)/26:0); CL(12:0/14:1(11Z)/16:1(9Z)/26:1(11Z)); CL(12:0/14:1(11Z)/16:1(9Z)/26:1(9Z)); CL(12:0/14:1(11Z)/16:1(9Z)/28:0); CL(12:0/14:1(11Z)/16:1(9Z)/28:1(11Z)); CL(12:0/14:1(11Z)/16:1(9Z)/28:1(9Z)); CL(12:0/14:1(11Z)/16:1(9Z)/30:0); CL(12:0/14:1(11Z)/18:0/18:0); CL(12:0/14:1(11Z)/18:0/18:1(11Z)); CL(12:0/14:1(11Z)/18:0/18:1(9Z)); CL(12:0/14:1(11Z)/18:0/20:0); CL(12:0/14:1(11Z)/18:0/20:1(11Z)); CL(12:0/14:1(11Z)/18:0/20:1(13Z)); CL(12:0/14:1(11Z)/18:0/22:0); CL(12:0/14:1(11Z)/18:0/22:1(11Z)); CL(12:0/14:1(11Z)/18:0/22:1(9Z)); CL(12:0/14:1(11Z)/18:0/24:0); CL(12:0/14:1(11Z)/18:0/24:1(11Z)); CL(12:0/14:1(11Z)/18:0/24:1(9Z)); CL(12:0/14:1(11Z)/18:0/26:0); CL(12:0/14:1(11Z)/18:0/26:1(11Z)); CL(12:0/14:1(11Z)/18:0/26:1(9Z)); CL(12:0/14:1(11Z)/18:0/28:0); CL(12:0/14:1(11Z)/18:0/28:1(11Z)); CL(12:0/14:1(11Z)/18:0/28:1(9Z)); CL(12:0/14:1(11Z)/18:1(11Z)/18:1(11Z)); CL(12:0/14:1(11Z)/18:1(11Z)/18:1(9Z)); CL(12:0/14:1(11Z)/18:1(11Z)/20:0); CL(12:0/14:1(11Z)/18:1(11Z)/20:1(11Z)); CL(12:0/14:1(11Z)/18:1(11Z)/20:1(13Z)); CL(12:0/14:1(11Z)/18:1(11Z)/22:0); CL(12:0/14:1(11Z)/18:1(11Z)/22:1(11Z)); CL(12:0/14:1(11Z)/18:1(11Z)/22:1(9Z)); CL(12:0/14:1(11Z)/18:1(11Z)/24:0); CL(12:0/14:1(11Z)/18:1(11Z)/24:1(11Z)); CL(12:0/14:1(11Z)/18:1(11Z)/24:1(9Z)); CL(12:0/14:1(11Z)/18:1(11Z)/26:0); CL(12:0/14:1(11Z)/18:1(11Z)/26:1(11Z)); CL(12:0/14:1(11Z)/18:1(11Z)/26:1(9Z)); CL(12:0/14:1(11Z)/18:1(11Z)/28:0); CL(12:0/14:1(11Z)/18:1(11Z)/28:1(11Z)); CL(12:0/14:1(11Z)/18:1(11Z)/28:1(9Z)); CL(12:0/14:1(11Z)/18:1(9Z)/18:1(11Z)); CL(12:0/14:1(11Z)/18:1(9Z)/18:1(9Z)); CL(12:0/14:1(11Z)/18:1(9Z)/20:0); CL(12:0/14:1(11Z)/18:1(9Z)/20:1(11Z)); CL(12:0/14:1(11Z)/18:1(9Z)/20:1(13Z)); CL(12:0/14:1(11Z)/18:1(9Z)/22:0); CL(12:0/14:1(11Z)/18:1(9Z)/22:1(11Z)); CL(12:0/14:1(11Z)/18:1(9Z)/22:1(9Z)); CL(12:0/14:1(11Z)/18:1(9Z)/24:0); CL(12:0/14:1(11Z)/18:1(9Z)/24:1(11Z)); CL(12:0/14:1(11Z)/18:1(9Z)/24:1(9Z)); CL(12:0/14:1(11Z)/18:1(9Z)/26:0); CL(12:0/14:1(11Z)/18:1(9Z)/26:1(11Z)); CL(12:0/14:1(11Z)/18:1(9Z)/26:1(9Z)); CL(12:0/14:1(11Z)/18:1(9Z)/28:0); CL(12:0/14:1(11Z)/18:1(9Z)/28:1(11Z)); CL(12:0/14:1(11Z)/18:1(9Z)/28:1(9Z)); CL(12:0/14:1(11Z)/20:0/20:0); CL(12:0/14:1(11Z)/20:0/20:1(11Z)); CL(12:0/14:1(11Z)/20:0/20:1(13Z)); CL(12:0/14:1(11Z)/20:0/22:0); CL(12:0/14:1(11Z)/20:0/22:1(11Z)); CL(12:0/14:1(11Z)/20:0/22:1(9Z)); CL(12:0/14:1(11Z)/20:0/24:0); CL(12:0/14:1(11Z)/20:0/24:1(11Z)); CL(12:0/14:1(11Z)/20:0/24:1(9Z)); CL(12:0/14:1(11Z)/20:0/26:0); CL(12:0/14:1(11Z)/20:0/26:1(11Z)); CL(12:0/14:1(11Z)/20:0/26:1(9Z)); CL(12:0/14:1(11Z)/20:1(11Z)/20:1(11Z)); CL(12:0/14:1(11Z)/20:1(11Z)/20:1(13Z)); CL(12:0/14:1(11Z)/20:1(11Z)/22:0); CL(12:0/14:1(11Z)/20:1(11Z)/22:1(11Z)); CL(12:0/14:1(11Z)/20:1(11Z)/22:1(9Z)); CL(12:0/14:1(11Z)/20:1(11Z)/24:0); CL(12:0/14:1(11Z)/20:1(11Z)/24:1(11Z)); CL(12:0/14:1(11Z)/20:1(11Z)/24:1(9Z)); CL(12:0/14:1(11Z)/20:1(11Z)/26:0); CL(12:0/14:1(11Z)/20:1(11Z)/26:1(11Z)); CL(12:0/14:1(11Z)/20:1(11Z)/26:1(9Z)); CL(12:0/14:1(11Z)/20:1(13Z)/20:1(11Z)); CL(12:0/14:1(11Z)/20:1(13Z)/20:1(13Z)); CL(12:0/14:1(11Z)/20:1(13Z)/22:0); CL(12:0/14:1(11Z)/20:1(13Z)/22:1(11Z)); CL(12:0/14:1(11Z)/20:1(13Z)/22:1(9Z)); CL(12:0/14:1(11Z)/20:1(13Z)/24:0); CL(12:0/14:1(11Z)/20:1(13Z)/24:1(11Z)); CL(12:0/14:1(11Z)/20:1(13Z)/24:1(9Z)); CL(12:0/14:1(11Z)/20:1(13Z)/26:0); CL(12:0/14:1(11Z)/20:1(13Z)/26:1(11Z)); CL(12:0/14:1(11Z)/20:1(13Z)/26:1(9Z)); CL(12:0/14:1(11Z)/22:0/22:0); CL(12:0/14:1(11Z)/22:0/22:1(11Z)); CL(12:0/14:1(11Z)/22:0/22:1(9Z)); CL(12:0/14:1(11Z)/22:0/24:0); CL(12:0/14:1(11Z)/22:0/24:1(11Z)); CL(12:0/14:1(11Z)/22:0/24:1(9Z)); CL(12:0/14:1(11Z)/22:1(11Z)/22:1(11Z)); CL(12:0/14:1(11Z)/22:1(11Z)/22:1(9Z)); CL(12:0/14:1(11Z)/22:1(11Z)/24:0); CL(12:0/14:1(11Z)/22:1(11Z)/24:1(11Z)); CL(12:0/14:1(11Z)/22:1(11Z)/24:1(9Z)); CL(12:0/14:1(11Z)/22:1(9Z)/22:1(11Z)); CL(12:0/14:1(11Z)/22:1(9Z)/22:1(9Z)); CL(12:0/14:1(11Z)/22:1(9Z)/24:0); CL(12:0/14:1(11Z)/22:1(9Z)/24:1(11Z)); CL(12:0/14:1(11Z)/22:1(9Z)/24:1(9Z)); CL(12:0/14:1(11Z)/23:1(11Z)/23:1(11Z)); CL(12:0/14:1(11Z)/23:1(11Z)/23:1(9Z)); CL(12:0/14:1(11Z)/23:1(9Z)/23:1(11Z)); CL(12:0/14:1(11Z)/23:1(9Z)/23:1(9Z)); CL(12:0/14:1(9Z)/14:1(11Z)/20:0); CL(12:0/14:1(9Z)/14:1(11Z)/20:1(11Z)); CL(12:0/14:1(9Z)/14:1(11Z)/20:1(13Z)); CL(12:0/14:1(9Z)/14:1(11Z)/22:0); CL(12:0/14:1(9Z)/14:1(11Z)/22:1(11Z)); CL(12:0/14:1(9Z)/14:1(11Z)/22:1(9Z)); CL(12:0/14:1(9Z)/14:1(11Z)/24:0); CL(12:0/14:1(9Z)/14:1(11Z)/24:1(11Z)); CL(12:0/14:1(9Z)/14:1(11Z)/24:1(9Z)); CL(12:0/14:1(9Z)/14:1(11Z)/26:0); CL(12:0/14:1(9Z)/14:1(11Z)/26:1(11Z)); CL(12:0/14:1(9Z)/14:1(11Z)/26:1(9Z)); CL(12:0/14:1(9Z)/14:1(11Z)/28:0); CL(12:0/14:1(9Z)/14:1(11Z)/28:1(11Z)); CL(12:0/14:1(9Z)/14:1(11Z)/28:1(9Z)); CL(12:0/14:1(9Z)/14:1(11Z)/30:0); CL(12:0/14:1(9Z)/14:1(9Z)/20:0); CL(12:0/14:1(9Z)/14:1(9Z)/20:1(11Z)); CL(12:0/14:1(9Z)/14:1(9Z)/20:1(13Z)); CL(12:0/14:1(9Z)/14:1(9Z)/22:0); CL(12:0/14:1(9Z)/14:1(9Z)/22:1(11Z)); CL(12:0/14:1(9Z)/14:1(9Z)/22:1(9Z)); CL(12:0/14:1(9Z)/14:1(9Z)/24:0); CL(12:0/14:1(9Z)/14:1(9Z)/24:1(11Z)); CL(12:0/14:1(9Z)/14:1(9Z)/24:1(9Z)); CL(12:0/14:1(9Z)/14:1(9Z)/26:0); CL(12:0/14:1(9Z)/14:1(9Z)/26:1(11Z)); CL(12:0/14:1(9Z)/14:1(9Z)/26:1(9Z)); CL(12:0/14:1(9Z)/14:1(9Z)/28:0); CL(12:0/14:1(9Z)/14:1(9Z)/28:1(11Z)); CL(12:0/14:1(9Z)/14:1(9Z)/28:1(9Z)); CL(12:0/14:1(9Z)/14:1(9Z)/30:0); CL(12:0/14:1(9Z)/15:0/23:1(11Z)); CL(12:0/14:1(9Z)/15:0/23:1(9Z)); CL(12:0/14:1(9Z)/15:0/25:0); CL(12:0/14:1(9Z)/15:0/25:1(11Z)); CL(12:0/14:1(9Z)/15:0/25:1(9Z)); CL(12:0/14:1(9Z)/15:0/27:0); CL(12:0/14:1(9Z)/15:0/27:1(11Z)); CL(12:0/14:1(9Z)/15:0/27:1(9Z)); CL(12:0/14:1(9Z)/15:0/29:0); CL(12:0/14:1(9Z)/15:1(11Z)/23:1(11Z)); CL(12:0/14:1(9Z)/15:1(11Z)/23:1(9Z)); CL(12:0/14:1(9Z)/15:1(11Z)/25:0); CL(12:0/14:1(9Z)/15:1(11Z)/25:1(11Z)); CL(12:0/14:1(9Z)/15:1(11Z)/25:1(9Z)); CL(12:0/14:1(9Z)/15:1(11Z)/27:0); CL(12:0/14:1(9Z)/15:1(11Z)/27:1(11Z)); CL(12:0/14:1(9Z)/15:1(11Z)/27:1(9Z)); CL(12:0/14:1(9Z)/15:1(11Z)/29:0); CL(12:0/14:1(9Z)/15:1(9Z)/23:1(11Z)); CL(12:0/14:1(9Z)/15:1(9Z)/23:1(9Z)); CL(12:0/14:1(9Z)/15:1(9Z)/25:0); CL(12:0/14:1(9Z)/15:1(9Z)/25:1(11Z)); CL(12:0/14:1(9Z)/15:1(9Z)/25:1(9Z)); CL(12:0/14:1(9Z)/15:1(9Z)/27:0); CL(12:0/14:1(9Z)/15:1(9Z)/27:1(11Z)); CL(12:0/14:1(9Z)/15:1(9Z)/27:1(9Z)); CL(12:0/14:1(9Z)/15:1(9Z)/29:0); CL(12:0/14:1(9Z)/16:0/18:0); CL(12:0/14:1(9Z)/16:0/18:1(11Z)); CL(12:0/14:1(9Z)/16:0/18:1(9Z)); CL(12:0/14:1(9Z)/16:0/20:0); CL(12:0/14:1(9Z)/16:0/20:1(11Z)); CL(12:0/14:1(9Z)/16:0/20:1(13Z)); CL(12:0/14:1(9Z)/16:0/22:0); CL(12:0/14:1(9Z)/16:0/22:1(11Z)); CL(12:0/14:1(9Z)/16:0/22:1(9Z)); CL(12:0/14:1(9Z)/16:0/24:0); CL(12:0/14:1(9Z)/16:0/24:1(11Z)); CL(12:0/14:1(9Z)/16:0/24:1(9Z)); CL(12:0/14:1(9Z)/16:0/26:0); CL(12:0/14:1(9Z)/16:0/26:1(11Z)); CL(12:0/14:1(9Z)/16:0/26:1(9Z)); CL(12:0/14:1(9Z)/16:0/28:0); CL(12:0/14:1(9Z)/16:0/28:1(11Z)); CL(12:0/14:1(9Z)/16:0/28:1(9Z)); CL(12:0/14:1(9Z)/16:0/30:0); CL(12:0/14:1(9Z)/16:1(11Z)/18:0); CL(12:0/14:1(9Z)/16:1(11Z)/18:1(11Z)); CL(12:0/14:1(9Z)/16:1(11Z)/18:1(9Z)); CL(12:0/14:1(9Z)/16:1(11Z)/20:0); CL(12:0/14:1(9Z)/16:1(11Z)/20:1(11Z)); CL(12:0/14:1(9Z)/16:1(11Z)/20:1(13Z)); CL(12:0/14:1(9Z)/16:1(11Z)/22:0); CL(12:0/14:1(9Z)/16:1(11Z)/22:1(11Z)); CL(12:0/14:1(9Z)/16:1(11Z)/22:1(9Z)); CL(12:0/14:1(9Z)/16:1(11Z)/24:0); CL(12:0/14:1(9Z)/16:1(11Z)/24:1(11Z)); CL(12:0/14:1(9Z)/16:1(11Z)/24:1(9Z)); CL(12:0/14:1(9Z)/16:1(11Z)/26:0); CL(12:0/14:1(9Z)/16:1(11Z)/26:1(11Z)); CL(12:0/14:1(9Z)/16:1(11Z)/26:1(9Z)); CL(12:0/14:1(9Z)/16:1(11Z)/28:0); CL(12:0/14:1(9Z)/16:1(11Z)/28:1(11Z)); CL(12:0/14:1(9Z)/16:1(11Z)/28:1(9Z)); CL(12:0/14:1(9Z)/16:1(11Z)/30:0); CL(12:0/14:1(9Z)/16:1(9Z)/18:0); CL(12:0/14:1(9Z)/16:1(9Z)/18:1(11Z)); CL(12:0/14:1(9Z)/16:1(9Z)/18:1(9Z)); CL(12:0/14:1(9Z)/16:1(9Z)/20:0); CL(12:0/14:1(9Z)/16:1(9Z)/20:1(11Z)); CL(12:0/14:1(9Z)/16:1(9Z)/20:1(13Z)); CL(12:0/14:1(9Z)/16:1(9Z)/22:0); CL(12:0/14:1(9Z)/16:1(9Z)/22:1(11Z)); CL(12:0/14:1(9Z)/16:1(9Z)/22:1(9Z)); CL(12:0/14:1(9Z)/16:1(9Z)/24:0); CL(12:0/14:1(9Z)/16:1(9Z)/24:1(11Z)); CL(12:0/14:1(9Z)/16:1(9Z)/24:1(9Z)); CL(12:0/14:1(9Z)/16:1(9Z)/26:0); CL(12:0/14:1(9Z)/16:1(9Z)/26:1(11Z)); CL(12:0/14:1(9Z)/16:1(9Z)/26:1(9Z)); CL(12:0/14:1(9Z)/16:1(9Z)/28:0); CL(12:0/14:1(9Z)/16:1(9Z)/28:1(11Z)); CL(12:0/14:1(9Z)/16:1(9Z)/28:1(9Z)); CL(12:0/14:1(9Z)/16:1(9Z)/30:0); CL(12:0/14:1(9Z)/18:0/18:0); CL(12:0/14:1(9Z)/18:0/18:1(11Z)); CL(12:0/14:1(9Z)/18:0/18:1(9Z)); CL(12:0/14:1(9Z)/18:0/20:0); CL(12:0/14:1(9Z)/18:0/20:1(11Z)); CL(12:0/14:1(9Z)/18:0/20:1(13Z)); CL(12:0/14:1(9Z)/18:0/22:0); CL(12:0/14:1(9Z)/18:0/22:1(11Z)); CL(12:0/14:1(9Z)/18:0/22:1(9Z)); CL(12:0/14:1(9Z)/18:0/24:0); CL(12:0/14:1(9Z)/18:0/24:1(11Z)); CL(12:0/14:1(9Z)/18:0/24:1(9Z)); CL(12:0/14:1(9Z)/18:0/26:0); CL(12:0/14:1(9Z)/18:0/26:1(11Z)); CL(12:0/14:1(9Z)/18:0/26:1(9Z)); CL(12:0/14:1(9Z)/18:0/28:0); CL(12:0/14:1(9Z)/18:0/28:1(11Z)); CL(12:0/14:1(9Z)/18:0/28:1(9Z)); CL(12:0/14:1(9Z)/18:1(11Z)/18:1(11Z)); CL(12:0/14:1(9Z)/18:1(11Z)/18:1(9Z)); CL(12:0/14:1(9Z)/18:1(11Z)/20:0); CL(12:0/14:1(9Z)/18:1(11Z)/20:1(11Z)); CL(12:0/14:1(9Z)/18:1(11Z)/20:1(13Z)); CL(12:0/14:1(9Z)/18:1(11Z)/22:0); CL(12:0/14:1(9Z)/18:1(11Z)/22:1(11Z)); CL(12:0/14:1(9Z)/18:1(11Z)/22:1(9Z)); CL(12:0/14:1(9Z)/18:1(11Z)/24:0); CL(12:0/14:1(9Z)/18:1(11Z)/24:1(11Z)); CL(12:0/14:1(9Z)/18:1(11Z)/24:1(9Z)); CL(12:0/14:1(9Z)/18:1(11Z)/26:0); CL(12:0/14:1(9Z)/18:1(11Z)/26:1(11Z)); CL(12:0/14:1(9Z)/18:1(11Z)/26:1(9Z)); CL(12:0/14:1(9Z)/18:1(11Z)/28:0); CL(12:0/14:1(9Z)/18:1(11Z)/28:1(11Z)); CL(12:0/14:1(9Z)/18:1(11Z)/28:1(9Z)); CL(12:0/14:1(9Z)/18:1(9Z)/18:1(11Z)); CL(12:0/14:1(9Z)/18:1(9Z)/18:1(9Z)); CL(12:0/14:1(9Z)/18:1(9Z)/20:0); CL(12:0/14:1(9Z)/18:1(9Z)/20:1(11Z)); CL(12:0/14:1(9Z)/18:1(9Z)/20:1(13Z)); CL(12:0/14:1(9Z)/18:1(9Z)/22:0); CL(12:0/14:1(9Z)/18:1(9Z)/22:1(11Z)); CL(12:0/14:1(9Z)/18:1(9Z)/22:1(9Z)); CL(12:0/14:1(9Z)/18:1(9Z)/24:0); CL(12:0/14:1(9Z)/18:1(9Z)/24:1(11Z)); CL(12:0/14:1(9Z)/18:1(9Z)/24:1(9Z)); CL(12:0/14:1(9Z)/18:1(9Z)/26:0); CL(12:0/14:1(9Z)/18:1(9Z)/26:1(11Z)); CL(12:0/14:1(9Z)/18:1(9Z)/26:1(9Z)); CL(12:0/14:1(9Z)/18:1(9Z)/28:0); CL(12:0/14:1(9Z)/18:1(9Z)/28:1(11Z)); CL(12:0/14:1(9Z)/18:1(9Z)/28:1(9Z)); CL(12:0/14:1(9Z)/20:0/20:0); CL(12:0/14:1(9Z)/20:0/20:1(11Z)); CL(12:0/14:1(9Z)/20:0/20:1(13Z)); CL(12:0/14:1(9Z)/20:0/22:0); CL(12:0/14:1(9Z)/20:0/22:1(11Z)); CL(12:0/14:1(9Z)/20:0/22:1(9Z)); CL(12:0/14:1(9Z)/20:0/24:0); CL(12:0/14:1(9Z)/20:0/24:1(11Z)); CL(12:0/14:1(9Z)/20:0/24:1(9Z)); CL(12:0/14:1(9Z)/20:0/26:0); CL(12:0/14:1(9Z)/20:0/26:1(11Z)); CL(12:0/14:1(9Z)/20:0/26:1(9Z)); CL(12:0/14:1(9Z)/20:1(11Z)/20:1(11Z)); CL(12:0/14:1(9Z)/20:1(11Z)/20:1(13Z)); CL(12:0/14:1(9Z)/20:1(11Z)/22:0); CL(12:0/14:1(9Z)/20:1(11Z)/22:1(11Z)); CL(12:0/14:1(9Z)/20:1(11Z)/22:1(9Z)); CL(12:0/14:1(9Z)/20:1(11Z)/24:0); CL(12:0/14:1(9Z)/20:1(11Z)/24:1(11Z)); CL(12:0/14:1(9Z)/20:1(11Z)/24:1(9Z)); CL(12:0/14:1(9Z)/20:1(11Z)/26:0); CL(12:0/14:1(9Z)/20:1(11Z)/26:1(11Z)); CL(12:0/14:1(9Z)/20:1(11Z)/26:1(9Z)); CL(12:0/14:1(9Z)/20:1(13Z)/20:1(11Z)); CL(12:0/14:1(9Z)/20:1(13Z)/20:1(13Z)); CL(12:0/14:1(9Z)/20:1(13Z)/22:0); CL(12:0/14:1(9Z)/20:1(13Z)/22:1(11Z)); CL(12:0/14:1(9Z)/20:1(13Z)/22:1(9Z)); CL(12:0/14:1(9Z)/20:1(13Z)/24:0); CL(12:0/14:1(9Z)/20:1(13Z)/24:1(11Z)); CL(12:0/14:1(9Z)/20:1(13Z)/24:1(9Z)); CL(12:0/14:1(9Z)/20:1(13Z)/26:0); CL(12:0/14:1(9Z)/20:1(13Z)/26:1(11Z)); CL(12:0/14:1(9Z)/20:1(13Z)/26:1(9Z)); CL(12:0/14:1(9Z)/22:0/22:0); CL(12:0/14:1(9Z)/22:0/22:1(11Z)); CL(12:0/14:1(9Z)/22:0/22:1(9Z)); CL(12:0/14:1(9Z)/22:0/24:0); CL(12:0/14:1(9Z)/22:0/24:1(11Z)); CL(12:0/14:1(9Z)/22:0/24:1(9Z)); CL(12:0/14:1(9Z)/22:1(11Z)/22:1(11Z)); CL(12:0/14:1(9Z)/22:1(11Z)/22:1(9Z)); CL(12:0/14:1(9Z)/22:1(11Z)/24:0); CL(12:0/14:1(9Z)/22:1(11Z)/24:1(11Z)); CL(12:0/14:1(9Z)/22:1(11Z)/24:1(9Z)); CL(12:0/14:1(9Z)/22:1(9Z)/22:1(11Z)); CL(12:0/14:1(9Z)/22:1(9Z)/22:1(9Z)); CL(12:0/14:1(9Z)/22:1(9Z)/24:0); CL(12:0/14:1(9Z)/22:1(9Z)/24:1(11Z)); CL(12:0/14:1(9Z)/22:1(9Z)/24:1(9Z)); CL(12:0/14:1(9Z)/23:1(11Z)/23:1(11Z)); CL(12:0/14:1(9Z)/23:1(11Z)/23:1(9Z)); CL(12:0/14:1(9Z)/23:1(9Z)/23:1(11Z)); CL(12:0/14:1(9Z)/23:1(9Z)/23:1(9Z)); CL(12:0/15:0/15:0/16:0); CL(12:0/15:0/15:0/18:0); CL(12:0/15:0/15:0/18:1(11Z)); CL(12:0/15:0/15:0/18:1(9Z)); CL(12:0/15:0/15:0/20:0); CL(12:0/15:0/15:0/20:1(11Z)); CL(12:0/15:0/15:0/20:1(13Z)); CL(12:0/15:0/15:0/22:0); CL(12:0/15:0/15:0/22:1(11Z)); CL(12:0/15:0/15:0/22:1(9Z)); CL(12:0/15:0/15:0/24:0); CL(12:0/15:0/15:0/24:1(11Z)); CL(12:0/15:0/15:0/24:1(9Z)); CL(12:0/15:0/15:0/26:0); CL(12:0/15:0/15:0/26:1(11Z)); CL(12:0/15:0/15:0/26:1(9Z)); CL(12:0/15:0/15:0/28:0); CL(12:0/15:0/15:0/28:1(11Z)); CL(12:0/15:0/15:0/28:1(9Z)); CL(12:0/15:0/15:0/30:0); CL(12:0/15:0/15:1(11Z)/18:0); CL(12:0/15:0/15:1(11Z)/18:1(11Z)); CL(12:0/15:0/15:1(11Z)/18:1(9Z)); CL(12:0/15:0/15:1(11Z)/20:0); CL(12:0/15:0/15:1(11Z)/20:1(11Z)); CL(12:0/15:0/15:1(11Z)/20:1(13Z)); CL(12:0/15:0/15:1(11Z)/22:0); CL(12:0/15:0/15:1(11Z)/22:1(11Z)); CL(12:0/15:0/15:1(11Z)/22:1(9Z)); CL(12:0/15:0/15:1(11Z)/24:0); CL(12:0/15:0/15:1(11Z)/24:1(11Z)); CL(12:0/15:0/15:1(11Z)/24:1(9Z)); CL(12:0/15:0/15:1(11Z)/26:0); CL(12:0/15:0/15:1(11Z)/26:1(11Z)); CL(12:0/15:0/15:1(11Z)/26:1(9Z)); CL(12:0/15:0/15:1(11Z)/28:0); CL(12:0/15:0/15:1(11Z)/28:1(11Z)); CL(12:0/15:0/15:1(11Z)/28:1(9Z)); CL(12:0/15:0/15:1(11Z)/30:0); CL(12:0/15:0/15:1(9Z)/18:0); CL(12:0/15:0/15:1(9Z)/18:1(11Z)); CL(12:0/15:0/15:1(9Z)/18:1(9Z)); CL(12:0/15:0/15:1(9Z)/20:0); CL(12:0/15:0/15:1(9Z)/20:1(11Z)); CL(12:0/15:0/15:1(9Z)/20:1(13Z)); CL(12:0/15:0/15:1(9Z)/22:0); CL(12:0/15:0/15:1(9Z)/22:1(11Z)); CL(12:0/15:0/15:1(9Z)/22:1(9Z)); CL(12:0/15:0/15:1(9Z)/24:0); CL(12:0/15:0/15:1(9Z)/24:1(11Z)); CL(12:0/15:0/15:1(9Z)/24:1(9Z)); CL(12:0/15:0/15:1(9Z)/26:0); CL(12:0/15:0/15:1(9Z)/26:1(11Z)); CL(12:0/15:0/15:1(9Z)/26:1(9Z)); CL(12:0/15:0/15:1(9Z)/28:0); CL(12:0/15:0/15:1(9Z)/28:1(11Z)); CL(12:0/15:0/15:1(9Z)/28:1(9Z)); CL(12:0/15:0/15:1(9Z)/30:0); CL(12:0/15:0/16:0/23:1(11Z)); CL(12:0/15:0/16:0/23:1(9Z)); CL(12:0/15:0/16:0/25:0); CL(12:0/15:0/16:0/25:1(11Z)); CL(12:0/15:0/16:0/25:1(9Z)); CL(12:0/15:0/16:0/27:0); CL(12:0/15:0/16:0/27:1(11Z)); CL(12:0/15:0/16:0/27:1(9Z)); CL(12:0/15:0/16:0/29:0); CL(12:0/15:0/16:1(11Z)/23:1(11Z)); CL(12:0/15:0/16:1(11Z)/23:1(9Z)); CL(12:0/15:0/16:1(11Z)/25:0); CL(12:0/15:0/16:1(11Z)/25:1(11Z)); CL(12:0/15:0/16:1(11Z)/25:1(9Z)); CL(12:0/15:0/16:1(11Z)/27:0); CL(12:0/15:0/16:1(11Z)/27:1(11Z)); CL(12:0/15:0/16:1(11Z)/27:1(9Z)); CL(12:0/15:0/16:1(11Z)/29:0); CL(12:0/15:0/16:1(9Z)/23:1(11Z)); CL(12:0/15:0/16:1(9Z)/23:1(9Z)); CL(12:0/15:0/16:1(9Z)/25:0); CL(12:0/15:0/16:1(9Z)/25:1(11Z)); CL(12:0/15:0/16:1(9Z)/25:1(9Z)); CL(12:0/15:0/16:1(9Z)/27:0); CL(12:0/15:0/16:1(9Z)/27:1(11Z)); CL(12:0/15:0/16:1(9Z)/27:1(9Z)); CL(12:0/15:0/16:1(9Z)/29:0); CL(12:0/15:0/18:0/23:1(11Z)); CL(12:0/15:0/18:0/23:1(9Z)); CL(12:0/15:0/18:0/25:0); CL(12:0/15:0/18:0/25:1(11Z)); CL(12:0/15:0/18:0/25:1(9Z)); CL(12:0/15:0/18:0/27:0); CL(12:0/15:0/18:0/27:1(11Z)); CL(12:0/15:0/18:0/27:1(9Z)); CL(12:0/15:0/18:1(11Z)/23:1(11Z)); CL(12:0/15:0/18:1(11Z)/23:1(9Z)); CL(12:0/15:0/18:1(11Z)/25:0); CL(12:0/15:0/18:1(11Z)/25:1(11Z)); CL(12:0/15:0/18:1(11Z)/25:1(9Z)); CL(12:0/15:0/18:1(11Z)/27:0); CL(12:0/15:0/18:1(11Z)/27:1(11Z)); CL(12:0/15:0/18:1(11Z)/27:1(9Z)); CL(12:0/15:0/18:1(9Z)/23:1(11Z)); CL(12:0/15:0/18:1(9Z)/23:1(9Z)); CL(12:0/15:0/18:1(9Z)/25:0); CL(12:0/15:0/18:1(9Z)/25:1(11Z)); CL(12:0/15:0/18:1(9Z)/25:1(9Z)); CL(12:0/15:0/18:1(9Z)/27:0); CL(12:0/15:0/18:1(9Z)/27:1(11Z)); CL(12:0/15:0/18:1(9Z)/27:1(9Z)); CL(12:0/15:0/20:0/23:1(11Z)); CL(12:0/15:0/20:0/23:1(9Z)); CL(12:0/15:0/20:0/25:0); CL(12:0/15:0/20:0/25:1(11Z)); CL(12:0/15:0/20:0/25:1(9Z)); CL(12:0/15:0/20:1(11Z)/23:1(11Z)); CL(12:0/15:0/20:1(11Z)/23:1(9Z)); CL(12:0/15:0/20:1(11Z)/25:0); CL(12:0/15:0/20:1(11Z)/25:1(11Z)); CL(12:0/15:0/20:1(11Z)/25:1(9Z)); CL(12:0/15:0/20:1(13Z)/23:1(11Z)); CL(12:0/15:0/20:1(13Z)/23:1(9Z)); CL(12:0/15:0/20:1(13Z)/25:0); CL(12:0/15:0/20:1(13Z)/25:1(11Z)); CL(12:0/15:0/20:1(13Z)/25:1(9Z)); CL(12:0/15:0/22:0/23:1(11Z)); CL(12:0/15:0/22:0/23:1(9Z)); CL(12:0/15:0/22:1(11Z)/23:1(11Z)); CL(12:0/15:0/22:1(11Z)/23:1(9Z)); CL(12:0/15:0/22:1(9Z)/23:1(11Z)); CL(12:0/15:0/22:1(9Z)/23:1(9Z)); CL(12:0/15:1(11Z)/15:1(11Z)/18:0); CL(12:0/15:1(11Z)/15:1(11Z)/18:1(11Z)); CL(12:0/15:1(11Z)/15:1(11Z)/18:1(9Z)); CL(12:0/15:1(11Z)/15:1(11Z)/20:0); CL(12:0/15:1(11Z)/15:1(11Z)/20:1(11Z)); CL(12:0/15:1(11Z)/15:1(11Z)/20:1(13Z)); CL(12:0/15:1(11Z)/15:1(11Z)/22:0); CL(12:0/15:1(11Z)/15:1(11Z)/22:1(11Z))